Thiamine metabolism in Homo sapiens
Subsystem of Swainston2016 - Reconstruction of human metabolic network (Recon 2.2) (BioModels MODEL1603150001), a genome-scale metabolic model of Homo sapiens. It holds 6 reactions and 2 genes.

1. thiamin pyrophosphatase, mitochondrial, EC 3.6.1.15
   H2O + thiamine(1+) diphosphate(1-) => H+ + phosphate + thiamine(1+) monophosphate(2-)  (mitochondrion)
   Evidence: PMID 9755848

2. thiamin pyrophosphatase, EC 3.6.1.15
   H2O + thiamine(1+) diphosphate(1-) => H+ + phosphate + thiamine(1+) monophosphate(2-)  (cytoplasm)
   Evidence: PMID 2171493, 8522961
   Note: _01-25-05 IT AMF

3. thiamin phosphatase, EC 3.1.3.2
   H2O + thiamine(1+) monophosphate(2-) => phosphate + thiamine(1+)  (cytoplasm)
   Evidence: PMID 11997266, 8522961
   Note: EC 3.1.3.- NCD

4. Thiamin pyrophosphokinase (EC 2.7.6.2)
   ATP(4-) + thiamine(1+) => H+ + AMP(2-) + thiamine(1+) diphosphate(1-)  (cytoplasm)
   Genes: TPK1

5. thiamine-diphosphate kinase, EC 2.7.6.2
   ATP(4-) + thiamine(1+) diphosphate(1-) => ADP(3-) + thiamine(1+) triphosphate(4-)  (cytoplasm)
   Evidence: PMID 8522961
   Note: also EC 2.7.6.2 - NCD

6. thiamine-triphosphatase, EC 3.6.1.28
   H2O + thiamine(1+) triphosphate(4-) => H+ + phosphate + thiamine(1+) diphosphate(1-)  (cytoplasm)
   Genes: THTPA
   Evidence: PMID 15109578, 8522961

Genes: THTPA, TPK1